(11R)-dihydroartemisinic aldehyde (cpd24792) in ModelSEED biochemistry

formula C15H24O, charge 0, mass 220.0; SMILES CC1=C[C@H]2[C@@H](CC1)[C@H](C)CC[C@H]2[C@@H](C)C=O; InChIKey PIUSZJFEZXYOAT-QTVXIADOSA-N

Synonyms: (11R)-dihydroartemisic aldehyde; (2R)-2-[(1R,4R,4aS,8aS)-4,7-dimethyl-1,2,3,4,4a,5,6,8a-octahydronaphthalen-1-yl]propanal; dihydroartemisinic aldehyde; dihydroartemisinyl aldehyde

KEGG C20325; MetaCyc CPD-7558; ChEBI 64691

Formed in:
- NADPH + H+ + artemisinic aldehyde => NADP + (11R)-dihydroartemisinic aldehyde (rxn24583, EC 1.3.1.-, 1.3.1.92)
- NADP + 2-cis,6-trans-Farnesol => NADPH + H+ + (11R)-dihydroartemisinic aldehyde (rxn35713, EC 1.1.1.71)
- NAD + 2-cis,6-trans-Farnesol => NADH + H+ + (11R)-dihydroartemisinic aldehyde (rxn35714, EC 1.1.1.71)
- NADP + 2-trans,6-trans-Farnesol => NADPH + H+ + (11R)-dihydroartemisinic aldehyde (rxn35734, EC 1.1.1.71)
- NAD + 2-trans,6-trans-Farnesol => NADH + H+ + (11R)-dihydroartemisinic aldehyde (rxn35735, EC 1.1.1.71)
- NADP + Presilphiperfolan-8beta-ol <=> NADPH + H+ + (11R)-dihydroartemisinic aldehyde (rxn35864, EC 1.1.1.71)
- NAD + Presilphiperfolan-8beta-ol <=> NADH + H+ + (11R)-dihydroartemisinic aldehyde (rxn35865, EC 1.1.1.71)
- NADP + Nerolidol => NADPH + H+ + (11R)-dihydroartemisinic aldehyde (rxn35918, EC 1.1.1.71)
- NAD + Nerolidol => NADH + H+ + (11R)-dihydroartemisinic aldehyde (rxn35919, EC 1.1.1.71)
- NADP + Drimenol <=> NADPH + H+ + (11R)-dihydroartemisinic aldehyde (rxn35924, EC 1.1.1.71)
- NAD + Drimenol <=> NADH + H+ + (11R)-dihydroartemisinic aldehyde (rxn35925, EC 1.1.1.71)
- NADP + (3R,6E)-Nerolidol => NADPH + H+ + (11R)-dihydroartemisinic aldehyde (rxn36088, EC 1.1.1.71)
- NAD + (3R,6E)-Nerolidol => NADH + H+ + (11R)-dihydroartemisinic aldehyde (rxn36089, EC 1.1.1.71)
- NADP + (2Z,6Z)-3,7,11-trimethyldodeca-2,6,10-trien-1-ol => NADPH + H+ + (11R)-dihydroartemisinic aldehyde (rxn36090, EC 1.1.1.71)
- NAD + (2Z,6Z)-3,7,11-trimethyldodeca-2,6,10-trien-1-ol => NADH + H+ + (11R)-dihydroartemisinic aldehyde (rxn36091, EC 1.1.1.71)
- NADP + (2E,6Z)-3,7,11-trimethyldodeca-2,6,10-trien-1-ol => NADPH + H+ + (11R)-dihydroartemisinic aldehyde (rxn36092, EC 1.1.1.71)
- NAD + (2E,6Z)-3,7,11-trimethyldodeca-2,6,10-trien-1-ol => NADH + H+ + (11R)-dihydroartemisinic aldehyde (rxn36093, EC 1.1.1.71)
- NADPH + 2 H+ + Farnesoic acid => H2O + NADP + (11R)-dihydroartemisinic aldehyde (rxn36444, EC 1.2.1.5)
- NADH + 2 H+ + Farnesoic acid => H2O + NAD + (11R)-dihydroartemisinic aldehyde (rxn36445, EC 1.2.1.5)
- NADPH + Pentadecylic acid => H2O + NADP + 4 H+ + (11R)-dihydroartemisinic aldehyde (rxn36512, EC 1.2.1.5)
- NADH + Pentadecylic acid => H2O + NAD + 4 H+ + (11R)-dihydroartemisinic aldehyde (rxn36513, EC 1.2.1.5)
- NADH + H+ + artemisinic aldehyde => NAD + (11R)-dihydroartemisinic aldehyde (rxn37631, EC 1.1.1.-)
- NADP + (11R)-dihydroartemisinic alcohol <=> NADPH + H+ + (11R)-dihydroartemisinic aldehyde (rxn59451)
Consumed in:
- H2O + NADP + (11R)-dihydroartemisinic aldehyde => NADPH + 2 H+ + dihydroarteannuic acid (rxn24584, EC 1.2.1.-)
- O2 + Reduced flavin + (11R)-dihydroartemisinic aldehyde <=> H2O + 2 H+ + Flavin + dihydroarteannuic acid (rxn44752)
- H2O + NAD + (11R)-dihydroartemisinic aldehyde => NADH + 2 H+ + dihydroarteannuic acid (rxn54911)